Endocytic trafficking of PAR2, PAR3 and PAR4
GPCRs in Cancer: Protease-Activated Receptors, Endocytic Adaptors and Signaling. Aleena K. S. Arakaki, et al. Int J Mol Sci. 2018 Jul;19(7):1886. PMC6073120, F5

Endocytic trafficking of PAR2, PAR3 and PAR4. Agonist-activation of PAR2 can occur by trypsin, tissue factor (TF)-VIIa-Xa or peptide agonist SLIGKV and induces phosphorylation and ubiquitination followed by receptor internalization, which is mediated by β-arrestins (β-ARR) through a clathrin-dependent pathway. Ubiquitination of activated PAR2 by the E3 ubiquitin ligase c-Cbl, functions primarily in PAR2 endosomal-lysosomal trafficking. Ubiquitinated PAR2 is recognized by HRS at early endosomes and required for lysosomal sorting, after deubiquitination mediated by the AMSH and UBPY deubiquitinating enzymes that enable sorting of PAR2 to MVBs by the ESCRT-III/Vps4 machinery and ultimately degradation. Agonist-activation of PAR4 by thrombin or AYPGKF induces internalization mediated by AP-2 and occurs through a clathrin-dependent pathway similar to PAR1. AP-2 binds activated PAR4 by recognizing a tyrosine-based sorting motif present in the third intracellular loop of the receptor. Internalized PAR4 is then sorted to endosomes and lysosomes for degradation. The endocytic adaptor proteins that facilitate PAR4 endosomal-lysosomal trafficking are unknown. The mechanisms that control thrombin-activated PAR3 internalization and trafficking to lysosomes is not known.
